Target: CEACAM7
Organism: Homo sapiens
Identifier: Q14002
Protein name: Cell adhesion molecule CEACAM7

Regulation collected from pathway and interaction resources:
- CEACAM3 (Cell adhesion molecule CEACAM3) acts on CEACAM7 [Cellinker; PMID 32589946]
- CEACAM5 (Cell adhesion molecule CEACAM5) acts on CEACAM7 [Cellinker; PMID 32589946]
- Signalling regulators without a cited paper, each activates CEACAM7: IFNG, TGFB1 [Wang]
- Signalling regulators without a cited paper, each inhibits CEACAM7: SELE [Wang]

Intercellular roles and location: adhesion, cell adhesion, cell surface, ecm, extracellular, intracellular, peripheral, plasma membrane, transmembrane, transmembrane predicted